An enzyme

Reaction:
ATP + 6-deoxy-6-sulfo-D-fructose = ADP + 6-deoxy-6-sulfo-D-fructose 1-phosphate

Reactions in KEGG:
ATP + 6-Deoxy-6-sulfo-D-fructose <=> ADP + 6-Deoxy-6-sulfo-D-fructose 1-phosphate (R10970)

Substrates:
ATP; 6-deoxy-6-sulfo-D-fructose

Products:
ADP; 6-deoxy-6-sulfo-D-fructose 1-phosphate

Pathways:
Sulfoquinovose metabolism (ec00566)
Metabolic pathways (ec01100)

Name of this enzyme: sulfofructose kinase
EC 2.7.1.184
Class: Transferases > Transferring phosphorus-containing groups > Phosphotransferases with an alcohol group as acceptor
Systematic name: ATP:6-deoxy-6-sulfo-D-fructose 1-phosphotransferase
Also called: yihV (gene name)

Comment:
The enzyme, characterized from the bacterium Escherichia coli, is involved in the degradation pathway of sulfoquinovose, the polar headgroup of sulfolipids found in the photosynthetic membranes of all higher plants, mosses, ferns, algae, and most photosynthetic bacteria, as well as the surface layer of some archaea.

Orthologs:
sulfofructose kinase (yihV, K18478): E. coli yihV

History:
EC 2.7.1.184 created 2014

References:
Denger K et al. Sulphoglycolysis in Escherichia coli K-12 closes a gap in the biogeochemical sulphur cycle. Nature 507:114-7 (2014) PMID:24463506
